Reaction: H(+) [side 1] + ADP [side 1] + L-ala-L-his [side 1] + phosphate [side 1] = ATP [side 1] + L-ala-L-his [side 2] + H2O [side 1]
Mass and charge balanced. Transport between compartments.

The same reaction in each source database:
- ModelSEED: H2O [inside] + ATP [inside] + L-ala-L-his [outside] = ADP [inside] + Phosphate [inside] + H+ [inside] + L-ala-L-his [inside]

Names: Dipeptide transport via ABC system (ala-his) (periplasm); DIPEPAHabctpp; Dipeptide transport via ABC system (ala-his)

Source identifiers: ModelSEED rxn30264
MetaNetX MNXR179187
